EC49-61 (SEED subsystem)

Functional roles, each with the reactions it catalyses.

Bis(5'-nucleosyl)-tetraphosphatase, symmetrical (EC 3.6.1.41)
  rxn00095: H2O + AppppA => 2 ADP + 2 H+
Dihydrofolate reductase (EC 1.5.1.3)
  rxn00686: NADP + Tetrahydrofolate <=> NADPH + H+ + Dihydrofolate
  rxn01602: NADP + Dihydrofolate <=> NADPH + H+ + Folate
Ribosomal large subunit pseudouridine synthase A (EC 4.2.1.70)
  rxn00776: Uracil + ribose-5-phosphate <=> H2O + Pseudouridine 5'-phosphate
4-hydroxythreonine-4-phosphate dehydrogenase (EC 1.1.1.262)
  rxn03951: NAD + 4-(Phosphonooxy)-threonine <=> NADH + H+ + 2-Amino-3-oxo-4-phosphonooxybutyrate

Class: Clustering-based subsystems